Reaction: N-(1-deoxy-D-fructos-1-yl)amine:oxygen 2-oxidoreductase (glucosone-forming)
KEGG reaction R13026

[Equation]
N-(1-Deoxy-D-fructos-1-yl)amine + Oxygen + H2O <=> D-Glucosone + Amine + Hydrogen peroxide

[Compounds]
  H2O (C00001, H2O)
  Oxygen (C00007, O2)
  Hydrogen peroxide (C00027, H2O2)
  Amine (C00706, NH2R)
  N-(1-Deoxy-D-fructos-1-yl)amine (C22523)
  D-Glucosone (C22525, C6H10O6)

[Enzymes]
  fructosyl amine oxidase (glucosone-forming) (EC 1.5.3.25)

[Comment]
  two-step reaction (see R13024+R13025)

[Cross-references]
  RHEA: 77790
